Automatic matches of the figure's words to Homo sapiens gene names (unchecked): CTD, IFNAR1, MAVS, TYK2, JAK1, TRAF6, TRAF3, IRF3, IRF7
Automatic matches of the figure's words to Mus musculus gene names (unchecked): Ifnar1, Mavs, Tyk2, Jak1, Traf6, Traf3, Stat1, Stat2, Irf9, Irf3, Irf7

Caption: (A) Domain structure of retinoic acid-inducible gene-I (RIG-I). RIG-I belongs to the DExD/H-box family of helicases and is comprised of helicase domains 1 (Hel1) and 2 (Hel2) with a Hel2i insertion, N-terminal caspase activation and recruitment domains, and a C-terminal domain (CTD) or repressor domain. RIG-I CTD is responsible for recognizing a plethora of RNA viruses with short 5′ triphosphate (5′ppp) RNA and 5′-diphosphate-bearing RNA structures. RIG-I also detects 5′ppp RNA species synthesized through the transcription of viral DNA by RNA polymerase III. (B) The cytoplasmic pattern-recognition receptor RIG-I is essential for recognizing RNA viruses with a 5′ppp signature. Upon viral RNA recognition, RIG-I recruits the adaptor protein mitochondrial antiviral signaling protein to activate the TBK1–IKKϵ complex and IKKα–IKKβ complex, which are responsible for the activation of transcription factors interferon regulator factor (IRF) 3, IRF7, and nuclear factor-κB. These transcription factors then translocate to the nucleus and coordinate the induction of type I interferons (IFNs). This is followed by the binding of the IFNs α and β to their cognate receptor, which will lead to the transcriptional activation of interferon-stimulated genes (ISGs) by the JAK/STAT signaling pathway. The products of ISGs are key factors in limiting pathogen spreading.
Paper: Host and Viral Modulation of RIG-I-Mediated Antiviral Immunity. Yiliu Liu, et al. Front Immunol. 2016;7:662. PMC5206486, F1
Pathway figure: Domain structure of retinoic acid-inducible gene-I (RIG-I)
